7-[(2S)-2-amino-2-carboxylatoethyl]-5-hydroxy-2H-1,4-benzothiazine-3-carboxylate (cpd35981) in ModelSEED biochemistry

formula C12H11N2O5S, charge -1, mass 295.289; SMILES [NH3+][C@@H](Cc1cc(O)c2c(c1)SCC(C(=O)[O-])=N2)C(=O)[O-]; InChIKey MYILHSJZODALKH-LURJTMIESA-M

MetaCyc CPD-20263

Formed in:
- 5-S-cysteinyldopaquinone => H2O + H+ + 7-[(2S)-2-amino-2-carboxylatoethyl]-5-hydroxy-2H-1,4-benzothiazine-3-carboxylate (rxn47156)
Consumed in:
- 8-[(2S)-2-amino-2-carboxylatoethyl]-5-hydroxy-2H-1,4-benzothiazine-3-carboxylate + 7-[(2S)-2-amino-2-carboxylatoethyl]-5-hydroxy-2H-1,4-benzothiazine-3-carboxylate <=> pheomelanin (rxn41262)